Candidate Homo sapiens genes, from OCR of the figure and alias matching: MTOR, EIF2A, RHEB

Caption: Oncogenic addiction versus synthetic lethality to explain GSK621-induced cytotoxicity in AML. (A) In the oncogenic addiction model, GSK621 activates AMPK. Upon activation, AMPK inactivates mTORC1 (mTOR/raptor complex) by direct phosphorylation of raptor. AMPK also indirectly inhibits mTORC1 via an activating phosphorylation of TSC1/2 (Tuberous Sclerosis Complex ½) harboring a GAP (GTPase activating protein) activity toward rheb (ras-homolog enriched in brain), a small G-protein involved in mTORC1 activation. Hence, AMPK-dependent TSC1/2 activation favors inactive GDP-bound rheb, ultimately inhibiting mTORC1 activity. (B) In the synthetic lethality model, AMPK and mTORC1 activities are uncoupled. In AML cells, mTORC1 is overactivated due to unidentified upstream signals. Co-activation of AMPK and mTORC1 activates the eIF2α signaling pathway, which triggers autophagic cell death accounting for GSK621-induced cytotoxicity. In addition, eIF2α activation and autophagy might stimulate cancer immunogenicity through dendritic cell-mediated activation of cytotoxic T lymphocytes.
Paper: Co-activation of AMPK and mTORC1 as a new therapeutic option for acute myeloid leukemia. Pierre Sujobert, et al. Mol Cell Oncol. 2016 Jul;3(4):e1071303. PMC4972110, F1
Pathway figure: Oncogenic addiction versus synthetic lethality to explain GSK621-induced cytotoxicity in AML
